EC 1.3.1.105: 2-methylene-furan-3-one reductase (BRENDA)
Reaction: 4-hydroxy-2,5-dimethylfuran-3(2H)-one + NADP+ = 4-hydroxy-5-methyl-2-methylenefuran-3(2H)-one + NADPH + H+
Class: Oxidoreductases > Acting on the CH-CH group of donors > With NAD+ or NADP+ as acceptor
Synonyms: FaEO, SIEO
MetaCyc pathways: furaneol and mesifurane biosynthesis; homofuraneol biosynthesis

Protein:
- Solanum lycopersicum, Fragaria x ananassa [Klein 2007, Collu 2017]
- EO (K4BW79); Solanum lycopersicum [Peinado-Guevara 2017]
- EO (O23939); Fragaria vesca [Schiefner 2013]
- EO (Q941I0); Fragaria x ananassa [Klein 2007, Raab 2006]

Natural substrates and products:
- 4-hydroxy-5-methyl-2-methylene-3(2H)-furanone + NADH + H+ -> 4-hydroxy-2,5-dimethyl-3(2H)-furanone + NAD+; Fragaria x ananassa [Raab 2006]

Substrates and products:
- no reaction with (2E)-2-hexenal, (3E)-3-hexen-2-one, (3E)-5-methyl-3-hexen-2-one, cyclohexa-1,2-dione, buta-2,3-dione, coumarin, astaxanthin, cinnamyl aldehyde, 4-coumaric acid, ferulic acid, dimethoxycinnamic acid, or benzil; Solanum lycopersicum, Fragaria x ananassa [Klein 2007]
- (2E)-2-butylidene-4-hydroxy-5-methyl-3(2H)-furanone + NADH + H+ -> 2-butyl-4-hydroxy-5-methyl-3(2H)-furanone + NAD+; Solanum lycopersicum, Fragaria x ananassa [Klein 2007]
- (2E)-4-hydroxy-5-methyl-2-propylidene-3(2H)-furanone + NADH + H+ -> 4-hydroxy-5-methyl-2-propyl-3(2H)-furanone + NAD+; Solanum lycopersicum, Fragaria x ananassa [Klein 2007]
- (2E)-ethylidene-4-hydroxy-5-methyl-3(2H)-furanone + NADH + H+ -> 2-ethyl-4-hydroxy-5-methyl-3(2H)-furanone + NAD+; Solanum lycopersicum, Fragaria x ananassa [Klein 2007]
- (2E)-ethylidene-4-hydroxy-5-methyl-3(2H)-furanone + NADPH + H+ -> 2-ethyl-4-hydroxy-5-methyl-3(2H)-furanone + 5-ethyl-4-hydroxy-2-methyl-3(2H)-furanone + NADP+; Fragaria vesca [Schiefner 2013]
- 4-hydroxy-5-methyl-2-methylene-3(2H)-furanone + NADH + H+ -> (2R)-4-hydroxy-2,5-dimethyl-3(2H)-furanone + NAD+ (kcat/Km for NADH is 7.5fold lower than for NADPH, Re-specific, i.e. the 4R-hydride of NAD(P)H is transferred); Fragaria vesca [Schiefner 2013]
- 4-hydroxy-5-methyl-2-methylene-3(2H)-furanone + NADH + H+ -> 4-hydroxy-2,5-dimethyl-3(2H)-furanone + NAD+; Solanum lycopersicum, Fragaria x ananassa [Klein 2007]
- 4-hydroxy-5-methyl-2-methylene-3(2H)-furanone + NADPH + H+ -> (2R)-4-hydroxy-2,5-dimethyl-3(2H)-furanone + NADP+ (kcat/Km for NADH is 7.5fold lower than for NADPH, Re-specific, i.e. the 4R-hydride of NAD(P)H is transferred); Fragaria vesca [Schiefner 2013]
- 4-hydroxy-5-methyl-2-methylene-3(2H)-furanone + NADPH + H+ -> 4-hydroxy-2,5-dimethyl-3(2H)-furanone + NADP+; Fragaria x ananassa [Raab 2006]
- 9,10-phenanthrenequinone + NADH + H+ -> ? + NAD+; Fragaria x ananassa [Klein 2007]

Cofactors:
- FAD (cofactor occurs in a mix of both oxidation states); Fragaria x ananassa [Collu 2017]
- NADH; Solanum lycopersicum, Fragaria x ananassa [Klein 2007, Raab 2006]
- NADH (kcat/Km for NADH is 7.5fold lower than for NADPH, Re-specific, i.e. the 4R-hydride of NAD(P)H is transferred); Fragaria vesca [Schiefner 2013]
- NADPH (preferred cofactor, Re-specific, i.e. the 4R-hydride of NAD(P)H is transferred); Fragaria vesca [Schiefner 2013]

Metals and ions:
- Zn2+; Fragaria vesca [Schiefner 2013]
- Zn2+ (presence of putative Zn2+ binding regions localized in the opposite side with respect to the calmodulin binding region); Fragaria x ananassa [Collu 2017]

Inhibitors (-):
- EDTA (presence of EDTA induces monomerization); Fragaria x ananassa [Collu 2017]

KM:
- 0.012 mM for 9,10-phenanthrenequinone (0.1 M Na2HPO4/NaH2PO4, pH 7, 30°C, cofactor NADH); Fragaria x ananassa [Klein 2007]
- 0.325 mM for NADPH (0.1 M K2HPO4/KH2PO4, pH 5.0 or 7.0, 30°C); Fragaria vesca [Schiefner 2013]
- 0.361 mM for NADH (0.1 M K2HPO4/KH2PO4, pH 5.0 or 7.0, 30°C); Fragaria vesca [Schiefner 2013]
- 0.82 mM for (2E)-2-butylidene-4-hydroxy-5-methyl-3(2H)-furanone (0.1 M Na2HPO4/NaH2PO4, pH 7, 30°C, cofactor NADH); Fragaria x ananassa [Klein 2007]
- 1.04 mM for (2E)-4-hydroxy-5-methyl-2-propylidene-3(2H)-furanone (0.1 M Na2HPO4/NaH2PO4, pH 7, 30°C, cofactor NADH); Fragaria x ananassa [Klein 2007]
- 1.13 mM for (2E)-2-butylidene-4-hydroxy-5-methyl-3(2H)-furanone (0.1 M Na2HPO4/NaH2PO4, pH 7, 30°C, cofactor NADH); Solanum lycopersicum [Klein 2007]
- 1.59 mM for (2E)-ethylidene-4-hydroxy-5-methyl-3(2H)-furanone (0.1 M Na2HPO4/NaH2PO4, pH 7, 30°C, cofactor NADH); Solanum lycopersicum [Klein 2007]
- 2.14 mM for (2E)-ethylidene-4-hydroxy-5-methyl-3(2H)-furanone (0.1 M Na2HPO4/NaH2PO4, pH 7, 30°C, cofactor NADH); Fragaria x ananassa [Klein 2007]
- 2.41 mM for (2E)-4-hydroxy-5-methyl-2-propylidene-3(2H)-furanone (0.1 M Na2HPO4/NaH2PO4, pH 7, 30°C, cofactor NADH); Solanum lycopersicum [Klein 2007]

kcat:
- 0.15 s-1 for (2E)-2-butylidene-4-hydroxy-5-methyl-3(2H)-furanone (0.1 M Na2HPO4/NaH2PO4, pH 7, 30°C, cofactor NADH); Solanum lycopersicum [Klein 2007]
- 0.34 s-1 for (2E)-4-hydroxy-5-methyl-2-propylidene-3(2H)-furanone (0.1 M Na2HPO4/NaH2PO4, pH 7, 30°C, cofactor NADH); Solanum lycopersicum [Klein 2007]
- 0.39 s-1 for (2E)-ethylidene-4-hydroxy-5-methyl-3(2H)-furanone (0.1 M Na2HPO4/NaH2PO4, pH 7, 30°C, cofactor NADH); Solanum lycopersicum [Klein 2007]
- 1.43 s-1 for (2E)-2-butylidene-4-hydroxy-5-methyl-3(2H)-furanone (0.1 M Na2HPO4/NaH2PO4, pH 7, 30°C, cofactor NADH); Fragaria x ananassa [Klein 2007]
- 1.94 s-1 for (2E)-ethylidene-4-hydroxy-5-methyl-3(2H)-furanone (0.1 M Na2HPO4/NaH2PO4, pH 7, 30°C, cofactor NADH); Fragaria x ananassa [Klein 2007]
- 2.69 s-1 for (2E)-4-hydroxy-5-methyl-2-propylidene-3(2H)-furanone (0.1 M Na2HPO4/NaH2PO4, pH 7, 30°C, cofactor NADH); Fragaria x ananassa [Klein 2007]

kcat/KM:
- 0.14 mM-1 s-1 for (2E)-2-butylidene-4-hydroxy-5-methyl-3(2H)-furanone (0.1 M Na2HPO4/NaH2PO4, pH 7, 30°C, cofactor NADH); Solanum lycopersicum [Klein 2007]
- 0.14 mM-1 s-1 for (2E)-4-hydroxy-5-methyl-2-propylidene-3(2H)-furanone (0.1 M Na2HPO4/NaH2PO4, pH 7, 30°C, cofactor NADH); Solanum lycopersicum [Klein 2007]
- 0.25 mM-1 s-1 for (2E)-ethylidene-4-hydroxy-5-methyl-3(2H)-furanone (0.1 M Na2HPO4/NaH2PO4, pH 7, 30°C, cofactor NADH); Solanum lycopersicum [Klein 2007]
- 0.9 mM-1 s-1 for (2E)-ethylidene-4-hydroxy-5-methyl-3(2H)-furanone (0.1 M Na2HPO4/NaH2PO4, pH 7, 30°C, cofactor NADH); Fragaria x ananassa [Klein 2007]
- 1.9 mM-1 s-1 for (2E)-2-butylidene-4-hydroxy-5-methyl-3(2H)-furanone (0.1 M Na2HPO4/NaH2PO4, pH 7, 30°C, cofactor NADH); Fragaria x ananassa [Klein 2007]
- 150 mM-1 s-1 for NADPH (0.1 M K2HPO4/KH2PO4, pH 5.0 or 7.0, 30°C); Fragaria vesca [Schiefner 2013]
- 2.6 mM-1 s-1 for (2E)-4-hydroxy-5-methyl-2-propylidene-3(2H)-furanone (0.1 M Na2HPO4/NaH2PO4, pH 7, 30°C, cofactor NADH); Fragaria x ananassa [Klein 2007]
- 20 mM-1 s-1 for NADH (0.1 M K2HPO4/KH2PO4, pH 5.0 or 7.0, 30°C); Fragaria vesca [Schiefner 2013]
- 650 mM-1 s-1 for 9,10-phenanthrenequinone (0.1 M Na2HPO4/NaH2PO4, pH 7, 30°C, cofactor NADH); Fragaria x ananassa [Klein 2007]

Function:
- metabolism ((2R)-4-hydroxy-2,5-dimethyl-3(2H)-furanone is synthesized during the fruit-ripening process as a major aroma compound (55 mg/kg) of strawberry fruits); Fragaria vesca [Schiefner 2013]

Expression:
- protein may be expressed in different isoforms by alternative gene splicing; Fragaria x ananassa [Collu 2017]
- up-regulated (the enzyme is up-accumulated in plants colonized with the arbuscular mycorrhizal fungus Rhizophagus irregularis); Solanum lycopersicum [Peinado-Guevara 2017]

Localisation:
- membrane (protein contains a calmodulin-binding region); Fragaria x ananassa [Collu 2017]

Source tissue:
- fruit; Solanum lycopersicum, Fragaria x ananassa [Klein 2007, Raab 2006]
- leaf; Solanum lycopersicum [Peinado-Guevara 2017]

Subunits:
- x * 37000, SDS-PAGE, x * 34300, calculation from amino acid sequence; Fragaria x ananassa [Raab 2006]
- x * 40400, calculated from amino acid sequence; Solanum lycopersicum [Peinado-Guevara 2017]
- dimer (2 * 42000, SDS-PAGE); Fragaria x ananassa [Collu 2017]

Molecular weight:
- 34300 Da (x * 37000, SDS-PAGE, x * 34300, calculation from amino acid sequence); Fragaria x ananassa [Raab 2006]
- 37000 Da (x * 37000, SDS-PAGE, x * 34300, calculation from amino acid sequence); Fragaria x ananassa [Raab 2006]
- 83800 Da (gel filtration); Fragaria x ananassa [Collu 2017]

pH optimum:
- 7; Fragaria x ananassa [Raab 2006]

pH range:
- 4-8; Fragaria x ananassa [Raab 2006]

Temperature optimum:
- 37 °C; Fragaria x ananassa [Raab 2006]

Crystal structure:
- crystallisation in complex with NADPH and 4-hydroxy-2,5-dimethyl-3(2H)-furanone or in complex with NADPH and 4-hydroxy-5-methyl-3(2H)-furanone. The crystal structure of FaEO was solved by molecular replacement using a published X-ray structure of a quinone oxidoreductase from Thermus thermophilus. The structure belongs to the zinc-independent medium chain dehydrogenase/reductase family; Fragaria vesca [Schiefner 2013]

Cloning:
- expressed in Escherichia coli K-12; Solanum lycopersicum, Fragaria x ananassa, Fragaria vesca [Klein 2007, Schiefner 2013, Raab 2006]

Purification:
- gel filtration, anion exchange chromatography; Fragaria vesca [Schiefner 2013]
- gel filtration, ion exchange chromatography; Fragaria x ananassa [Raab 2006]
- solubilization from membrane using n-dodecyl-beta-D-maltoside or n-octyl-beta-D-glucopyranoside; Fragaria x ananassa [Collu 2017]

Names used:
- FaEO; Fragaria x ananassa, Fragaria vesca [Klein 2007, Schiefner 2013, Raab 2006, Collu 2017]
- SIEO; Solanum lycopersicum [Klein 2007]

References:
[Klein 2007] Klein, D.; Fink, B.; Arold, B.; Eisenreich, W.; Schwab, W. Functional characterization of enone oxidoreductases from strawberry and tomato fruit (2007), J. Agric. Food Chem., 55, 6705-6711.
[Schiefner 2013] Schiefner, A.; Sinz, Q.; Neumaier, I.; Schwab, W.; Skerra, A. Structural basis for the enzymatic formation of the key strawberry flavor compound 4-hydroxy-2,5-dimethyl-3(2H)-furanone (2013), J. Biol. Chem., 288, 16815-16826.
[Raab 2006] Raab, T.; Lopez-Raez, J.A.; Klein, D.; Caballero, J.L.; Moyano, E.; Schwab, W.; Munoz-Blanco, J. FaQR, required for the biosynthesis of the strawberry flavor compound 4-hydroxy-2,5-dimethyl-3(2H)-furanone, encodes an enone oxidoreductase (2006), Plant Cell, 18, 1023-1037.
[Collu 2017] Collu, G.; Farci, D.; Esposito, F.; Pintus, F.; Kirkpatrick, J.; Piano, D. New insights into the operative network of FaEO, an enone oxidoreductase from Fragaria x ananassa Duch. (2017), Plant Mol. Biol., 94, 125-136 .
[Peinado-Guevara 2017] Peinado-Guevara, L.; López-Meyer, M.; López-Valenzuela, J.; Maldonado-Mendoza, I.; Galindo-Flores, H.; Campista-León, S.; Medina-Godoy, S. Comparative proteomic analysis of leaf tissue from tomato plants colonized with Rhizophagus irregularis (2017), Symbiosis, 73, 93-106 .